Target family: SLC3 family
Class: transporter

Members:
- rBAT: SLC3A1 (solute carrier family 3 member 1)
- 4F2hc: SLC3A2 (solute carrier family 3 member 2)